Target: GAT2
Class: transporter
Family: GABA transporter subfamily
Genes: human SLC6A13; mouse Slc6a13; rat Slc6a13

Ligands:
SNAP-5114 (inhibitor, inhibition, selective; pIC50 4.7; rat; PMID 7874447)